Source: MetaCyc pathway diagram

Processes:
1. H2O + H+ + 2'-deoxycytidine => 2'-deoxyuridine + ammonium
   catalysed by: Cdd (needs or is activated by Zn2+) (inhibited by 5-(chloromercuri)cytidine); cytidine deaminase; AT2G19570 (needs or is activated by Zn2+) (inhibited by ammonium, o-phenanthroline, uridine); YLR245C; Cdd
2. 2'-deoxyuridine + phosphate <=> 2-deoxy-α-D-ribose 1-phosphate + uracil
   catalysed by: uridine phosphorylase 1; Pdp; TP; DeoA
3. 2-deoxy-α-D-ribose 1-phosphate <=> 2-deoxy-D-ribose 5-phosphate
   catalysed by: DeoB (needs or is activated by β-glucose 1,6-bisphosphate, Mn2+, α-D-ribose 1,5-bisphosphate) (inhibited by Fe2+, sulfate, Fe3+, phosphate, Cu2+, Ca2+, Cd2+, Zn2+); PGM 2
4. 2-deoxy-D-ribose 5-phosphate <=> acetaldehyde + D-glyceraldehyde 3-phosphate
   catalysed by: DeoC; DeoC (inhibited by 1-octanol, chloral hydrate, 1-propanal)
5. acetaldehyde + coenzyme A + NAD+ <=> NADH + acetyl-CoA + H+
   catalysed by: CmtH; 133318 [chloroplast]; AdhE (needs or is activated by 3-pyridinecarboxaldehyde adenine dinucleotide, Fe2+, NAD+, a thiol) (inhibited by benzaldehyde, AMP, ADP-D-ribose, guaiacol); DmpF; TodI; AdhE; aldehyde dehydrogenase; acetaldehyde dehydrogenase; MhpF; EutE
6. thymine + 2-deoxy-α-D-ribose 1-phosphate <=> thymidine + phosphate
   catalysed by: DeoA (inhibited by α-D-ribose-1-phosphate, deoxyribose 1-phosphate, thymine); PpnP; Pdp; TP

The pathway described above is: superpathway of pyrimidine deoxyribonucleosides degradation

Identifier: PWY0-1298
